Ligand: RELN
Organism: Homo sapiens
Protein name: Reelin

Receptors in cell-cell communication lists:
- VLDLR (Very low-density lipoprotein receptor): listed by Baccin 2019 (via LIANA), CellChatDB v2, CellPhoneDB v5, CellTalkDB, Cellinker (via LIANA), ConnectomeDB2025, EMBRACE (via LIANA), HPMR (via LIANA), ICELLNET v2, LIANA consensus, LRdb, NicheNet v1, NicheNet v2, OmniPath ligrecextra, Ramilowski 2015, connectomeDB2020, iTALK; RELN signalling; ecm-receptor; Signaling by Reelin; ligand-receptor; secreted ligand; literature supported; stimulation; PMID 14578885, 10571241, 10571240, 12899622, 21844191, 11278667, 16504486, 28123028, 14724251
- LRP8 (Low-density lipoprotein receptor-related protein 8): listed by Baccin 2019 (via LIANA), CellChatDB v2, CellPhoneDB v5, CellTalkDB, Cellinker (via LIANA), ConnectomeDB2025, EMBRACE (via LIANA), ICELLNET v2, LIANA consensus, LRdb, NicheNet v1, NicheNet v2, OmniPath ligrecextra, Ramilowski 2015, connectomeDB2020, iTALK; RELN signalling; ecm-receptor; Signaling by Reelin; ligand-receptor; secreted ligand; literature supported; stimulation; PMID 14578885, 10571241, 12899622, 10571240, 12670700, 12167620, 23951306, 28446613, 21844191, 16504486, 28123028, 17548821
- ITGA3 (Integrin alpha-3): listed by CellTalkDB, ConnectomeDB2025, EMBRACE (via LIANA), HPMR (via LIANA), LRdb, NicheNet v1, NicheNet v2, OmniPath ligrecextra, Ramilowski 2015, connectomeDB2020, iTALK; secreted ligand; inferred from the human pair; literature supported; stimulation; PMID 26198319, 32196115, 10939329
- ITGB1 (Integrin beta-1): listed by CellTalkDB, ConnectomeDB2025, EMBRACE (via LIANA), HPMR (via LIANA), LRdb, NicheNet v1, NicheNet v2, OmniPath ligrecextra, Ramilowski 2015, connectomeDB2020, iTALK; secreted ligand; inferred from the human pair; literature supported; inhibition; PMID 10939329, 10725376
- ITGA3+ITGB1: listed by CellChatDB (via LIANA), CellChatDB v2, Cellinker (via LIANA), LIANA consensus, OmniPath ligrecextra; RELN signalling; ecm-receptor; KEGG: hsa04512; PMID 10939329
- EFNB3 (Ephrin-B3): listed by ConnectomeDB2025; inferred from the human pair; PMID 21460838
- ITGA2B (Integrin alpha-IIb): listed by ConnectomeDB2025; inferred from the human pair; PMID 28943410
- ITGB3 (Integrin beta-3): listed by ConnectomeDB2025; inferred from the human pair; PMID 28943410
- STAB2 (Stabilin-2): listed by ConnectomeDB2025; PMID 36325910